One subsystem of iEcE24377_1341, a genome-scale metabolic model of Escherichia coli O139:H28 str. E24377A: 47 reactions and 25 genes.

1. 1,4-alpha-D-glucan transport via diffusion (extracellular to periplasm) irreversible, EC 2.4.1.161
   1,4-alpha-D-glucan [extracellular space] -> 1,4-alpha-D-glucan [periplasm]
   Genes: malB

2. N-acetylneuraminate transport via diffusion (extracellular to periplasm)
   N-Acetylneuraminate [extracellular space] <-> N-Acetylneuraminate [periplasm]
   Genes: EcE24377A_4910 or ompF or ompC

3. Adenosine transport via diffusion (extracellular to periplasm)
   Adenosine [extracellular space] <-> Adenosine [periplasm]
   Genes: tsx

4. Adenosylcobalimin transport via ton system (extermal)
   Adenosylcobalamin [extracellular space] + H+ [periplasm] -> Adenosylcobalamin [periplasm] + H+ [cytosol]
   Genes: btuB and (tonB and exbD and exbB)

5. Aerobactin secretion (to extracellular)
   Aerobactin minus Fe3 [periplasm] + H+ [periplasm] -> Aerobactin minus Fe3 [extracellular space] + H+ [cytosol]

6. Aerobactin transport via ton system (extracellular)
   Aerobactin [extracellular space] + H+ [periplasm] -> Aerobactin [periplasm] + H+ [cytosol]

7. Cobinamide transport via ton system (extermal)
   Cobinamide [extracellular space] + H+ [periplasm] -> Cobinamide [periplasm] + H+ [cytosol]
   Genes: btuB and (tonB and exbD and exbB)

8. Cob(1)alamin transport via ton system (extermal)
   Cob(I)alamin [extracellular space] + H+ [periplasm] -> Cob(I)alamin [periplasm] + H+ [cytosol]
   Genes: btuB and (tonB and exbD and exbB)

9. Chloramphenicol transport via TolC system
   Chloramphenicol [periplasm] + H+ [periplasm] -> Chloramphenicol [extracellular space] + H+ [cytosol]
   Genes: acrA and acrD and tolC

10. Coprogen transport via ton system (extracellular)
   Coprogen [extracellular space] + H+ [periplasm] -> Coprogen [periplasm] + H+ [cytosol]
   Genes: fhuE and (tonB and exbD and exbB)

11. Deoxyadenosine transport via diffusion (extracellular to periplasm)
   Deoxyadenosine [extracellular space] <-> Deoxyadenosine [periplasm]
   Genes: tsx

12. Copper transport out via proton antiport
   Cu+ [cytosol] + H+ [extracellular space] -> Cu+ [extracellular space] + H+ [cytosol]
   Genes: cusC and cusF and cusB and cusA

13. Deoxycytidine transport via diffusion (extracellular to periplasm)
   Deoxycytidine [extracellular space] <-> Deoxycytidine [periplasm]
   Genes: tsx

14. Fatty acid (dodecanoate) transport via facilitated irreversible diffusion (extracellular to periplasm)
   Dodecanoate (n-C12:0) [extracellular space] -> Dodecanoate (n-C12:0) [periplasm]
   Genes: EcE24377A_2640

15. Doxorubicin transport via TolC system
   Doxorubicin [periplasm] + H+ [periplasm] -> Doxorubicin [extracellular space] + H+ [cytosol]
   Genes: acrA and acrD and tolC

16. Deoxyuridine transport via diffusion (extracellular to periplasm)
   Deoxyuridine [extracellular space] <-> Deoxyuridine [periplasm]
   Genes: tsx

17. Fe(III)hydroxamine transport via ton system (extracellular)
   Fe(III)hydroxamate [extracellular space] + H+ [periplasm] -> Fe(III)hydroxamate [periplasm] + H+ [cytosol]
   Genes: fhuA and (tonB and exbD and exbB)

18. Ferrichrome transport via ton system (extracellular)
   Ferrichrome [extracellular space] + H+ [periplasm] -> Ferrichrome [periplasm] + H+ [cytosol]
   Genes: fhuA and (tonB and exbD and exbB)

19. Fe-enterobactin transport via ton system (extracellular)
   Fe-enterobactin [extracellular space] + H+ [periplasm] -> Fe-enterobactin [periplasm] + H+ [cytosol]
   Genes: fepA and (tonB and exbD and exbB)

20. Ferroxamine transport via ton system (extracellular)
   Generic ferrioxamine-Fe-III [extracellular space] + H+ [periplasm] -> Generic ferrioxamine-Fe-III [periplasm] + H+ [cytosol]
   Genes: fhuA and (tonB and exbD and exbB)

21. Fusidic acid transport via TolC system
   Fusidic acid [periplasm] + H+ [periplasm] -> Fusidic acid [extracellular space] + H+ [cytosol]
   Genes: acrA and acrD and tolC

22. Glucose transport via diffusion (extracellular to periplasm)
   D-Glucose [extracellular space] -> D-Glucose [periplasm]
   Genes: malB

23. Ferric-dicitrate transport via ton system (extracellular)
   Fe(III)dicitrate [extracellular space] + H+ [periplasm] -> Fe(III)dicitrate [periplasm] + H+ [cytosol]
   Genes: fecA and (tonB and exbD and exbB)

24. Ferric 2,3-dihydroxybenzoylserine transport via ton system (extracellular)
   Ferric 2,3-dihydroxybenzoylserine [extracellular space] + H+ [periplasm] -> Ferric 2,3-dihydroxybenzoylserine [periplasm] + H+ [cytosol]
   Genes: (fiu and (tonB and exbD and exbB)) or (cirA and (tonB and exbD and exbB))

25. Hexadecanoate transport via facilitated irreversible diffusion (extracellular to periplasm)
   Hexadecanoate (n-C16:0) [extracellular space] -> Hexadecanoate (n-C16:0) [periplasm]
   Genes: EcE24377A_2640

26. Hexadecenoate transport via facilitated irreversible diffusion (extracellular to periplasm)
   Hexadecenoate (n-C16:1) [extracellular space] -> Hexadecenoate (n-C16:1) [periplasm]
   Genes: EcE24377A_2640

27. Guanine transport via diffusion (extracellular to periplasm)
   Guanine [extracellular space] <-> Guanine [periplasm]
   Genes: tsx

28. Inosine transport via diffusion (extracellular to periplasm)
   Inosine [extracellular space] <-> Inosine [periplasm]
   Genes: tsx

29. Maltohexaose transport via diffusion (extracellular to periplasm) irreversible
   Maltohexaose [extracellular space] -> Maltohexaose [periplasm]
   Genes: malB

30. MaltopentaoseMaltotriose transport via diffusion (extracellular to periplasm) irreversible
   Maltopentaose [extracellular space] -> Maltopentaose [periplasm]
   Genes: malB

31. Maltotriose transport via diffusion (extracellular to periplasm) irreversible
   Maltotriose [extracellular space] -> Maltotriose [periplasm]
   Genes: malB

32. MaltotetraoseMaltotriose transport via diffusion (extracellular to periplasm) irreversible
   Maltotetraose [extracellular space] -> Maltotetraose [periplasm]
   Genes: malB

33. MaltoseMaltotriose transport via diffusion (extracellular to periplasm) irreversible
   Maltose [extracellular space] -> Maltose [periplasm]
   Genes: malB

34. Minocycline transport via TolC system
   H+ [periplasm] + Minocycline [periplasm] -> H+ [cytosol] + Minocycline [extracellular space]
   Genes: acrA and acrD and tolC

35. Myo-inositol phosphate transport via diffusion (extracellular to periplasm)
   Myo-Inositol hexakisphosphate [extracellular space] -> Myo-Inositol hexakisphosphate [periplasm]

36. Octadecanoate transport via facilitated irreversible diffusion (extracellular to periplasm)
   Octadecanoate (n-C18:0) [extracellular space] -> Octadecanoate (n-C18:0) [periplasm]
   Genes: EcE24377A_2640

37. Octadecenoate (n-C18:1) transport via facilitated irreversible diffusion (extracellular to periplasm)
   Octadecenoate (n-C18:1) [extracellular space] -> Octadecenoate (n-C18:1) [periplasm]
   Genes: EcE24377A_2640

38. Protoheme transport irreversible out via diffusion (periplasm to extracellular)
   Protoheme [periplasm] -> Protoheme [extracellular space]

39. Tetradecanoate transport via facilitated irreversible diffusion (extracellular to periplasm)
   Tetradecanoate (n-C14:0) [extracellular space] -> Tetradecanoate (n-C14:0) [periplasm]
   Genes: EcE24377A_2640

40. Tetradecenoate transport via facilitated irreversible diffusion (extracellular to periplasm)
   Tetradecenoate (n-C14:1) [extracellular space] -> Tetradecenoate (n-C14:1) [periplasm]
   Genes: EcE24377A_2640

41. Tetracycline transport via TolC system
   H+ [periplasm] + Tetracycline [periplasm] -> H+ [cytosol] + Tetracycline [extracellular space]
   Genes: acrA and acrD and tolC

42. Uridine transport via diffusion (extracellular to periplasm)
   Uridine [extracellular space] <-> Uridine [periplasm]
   Genes: tsx

43. 4-hydroxyphenylacetate transport via diffusion (extracellular to periplasm)
   4-Hydroxyphenylacetate [extracellular space] <-> 4-Hydroxyphenylacetate [periplasm]
   Genes: phoE or ompF or ompN or ompC

44. Novobiocin transport via diffusion (extracellular to periplasm)
   Novobiocin [extracellular space] <-> Novobiocin [periplasm]
   Genes: none (spontaneous)

45. Novobiocin transport via TolC system
   H+ [periplasm] + Novobiocin [periplasm] -> H+ [cytosol] + Novobiocin [extracellular space]
   Genes: acrA and acrD and tolC

46. Rifampin transport via diffusion (extracellular to periplasm)
   Rifampin [extracellular space] <-> Rifampin [periplasm]
   Genes: none (spontaneous)

47. Rifampin transport via TolC system
   H+ [periplasm] + Rifampin [periplasm] -> H+ [cytosol] + Rifampin [extracellular space]
   Genes: acrA and acrD and tolC

Subsystem: Transport, Outer Membrane